Organism: Escherichia coli O157:H7

Member: High-affinity gluconate transporter, gene gntP (Z5919), UniProt P0AC95
  Location: Cell inner membrane; Multi-pass membrane protein
  Function: High-affinity gluconate transporter with fairly broad specificity, including low affinity for glucuronate, several disaccharides, and some hexoses, but not glucose.

Pathway: D-gluconate degradation (carbohydrate acid metabolism) in Escherichia coli O157:H7.
